2 reactions in ModelSEED biochemistry, ordered through shared intermediates.

1. rxn46097 | unnamed reaction | H2O + Chlorzoxazone => H+ + 2-amino-5-chlorophenyl carbonate | EC 3.5.2.M1
2. rxn45126 | unnamed reaction | H+ + 2-amino-5-chlorophenyl carbonate => CO2 + 2-amino-5-chlorophenol

These steps belong to the MetaCyc pathway chlorzoxazone degradation.
Classes: Chloroaromatic Compound Degradation; Chlorinated Compound Degradation; Aromatic Compound Degradation; Degradation/Utilization/Assimilation